Endoplasmic reticulum membrane complex, EMC2B variant
Organism: Drosophila melanogaster
Complex Portal accession: CPX-2451

Insertase complex required for the post-translational integration of tail-anchored proteins and co-translational insertion of some multi-pass membrane proteins into the endoplasmic reticulum membrane. The complex reduces the energetic cost of insertion by inducing a local thinning of the membrane by approximately 10A, thus decreasing the distance that a substrate's soluble lumenal domain must travel through the hydrophobic bilayer, and also by creating a positively charged patch in the bilayer.

Properties: The EMC extends approximately 200 x 70 x 100 A and has a membrane spanning region composed of twelve hydrophobic transmembrane helices, nine of which form the central ordered core; a basket-shaped hydrophobic vestibule cytosolic region anchored by EMC2 and 8-9; and an L-shaped lumenal region comprised of EMC1, 4, 7, and 10. The ECM2-8 vestibule can bind to a substrate's transmembrane domain and leads to a lumenally-sealed, lipid-exposed intramembrane groove formed by EMC1, 3, 5 and 6.

Gene Ontology: endoplasmic reticulum membrane (GO:0005789); membrane insertase activity (GO:0032977); protein insertion into ER membrane by stop-transfer membrane-anchor sequence (GO:0045050); tail-anchored membrane protein insertion into ER membrane (GO:0071816); EMC complex (GO:0072546)

Components:
- EMC7 (UniProt A1ZA83)
- EMC10 (UniProt Q8IPT0)
- EMC6 (UniProt Q9VBZ8)
- EMC2B (UniProt Q9VEQ2)
- EMC1 (UniProt Q9VHY6)
- EMC5 (UniProt Q9VJ25)
- EMC3 (UniProt Q9VKR0)
- EMC4 (UniProt Q9VNQ3)
- EMC8-9 (ER membrane protein complex subunit 8/9 homolog, UniProt Q9W1Y1)

Evidence: biological system reconstruction evidence based on inference from background scientific knowledge used in manual assertion (ECO:0005547)
References: PMID 31263175